An enzyme

Reaction:
- (1) D-myo-inositol 1,4,5-trisphosphate + H2O = myo-inositol 1,4-bisphosphate + phosphate
- (2) 1D-myo-inositol 1,3,4,5-tetrakisphosphate + H2O = 1D-myo-inositol 1,3,4-trisphosphate + phosphate

Reactions in KEGG:
- D-myo-Inositol 1,4,5-trisphosphate + H2O <=> 1D-myo-Inositol 1,4-bisphosphate + Orthophosphate (R03394)
- 1D-myo-Inositol 1,3,4,5-tetrakisphosphate + H2O <=> 1D-myo-Inositol 1,3,4-trisphosphate + Orthophosphate (R03430)

Substrates:
- D-myo-inositol 1,4,5-trisphosphate; H2O; 1D-myo-inositol 1,3,4,5-tetrakisphosphate

Products:
- myo-inositol 1,4-bisphosphate; phosphate; 1D-myo-inositol 1,3,4-trisphosphate

Pathways:
- Inositol phosphate metabolism (map00562)
- Metabolic pathways (map01100)

This enzyme is inositol-polyphosphate 5-phosphatase.
EC 3.1.3.56
Class: Hydrolases > Acting on ester bonds > Phosphoric-monoester hydrolases
Systematic name: 1D-myo-inositol-1,4,5-trisphosphate 5-phosphohydrolase
Also called: type I inositol-polyphosphate phosphatase; inositol trisphosphate phosphomonoesterase; InsP3/Ins(1,3,4,5)P4 5-phosphatase; inosine triphosphatase; D-myo-inositol 1,4,5-triphosphate 5-phosphatase; D-myo-inositol 1,4,5-trisphosphate 5-phosphatase; L-myo-inositol 1,4,5-trisphosphate-monoesterase; inositol phosphate 5-phosphomonoesterase; inositol-1,4,5-trisphosphate/1,3,4,5-tetrakisphosphate 5-phosphatase; Ins(1,4,5)P3 5-phosphatase; D-myo-inositol(1,4,5)/(1,3,4,5)-polyphosphate 5-phosphatase; inositol 1,4,5-trisphosphate phosphatase; inositol polyphosphate-5-phosphatase; myo-inositol-1,4,5-trisphosphate 5-phosphatase; inositol-1,4,5-trisphosphate 5-phosphatase

Comment:
- One mammalian isoform is known. This enzyme is distinguished from the family of enzymes classified under EC 3.1.3.36, phosphoinositide 5-phosphatase, by its inability to dephosphorylate inositol lipids.

Orthologs:
- inositol polyphosphate 5-phosphatase INPP5J/K (INPP5J_K, K24222): human INPP5J, INPP5K
- inositol polyphosphate 5-phosphatase INPP5A (INPP5A, K01106): human INPP5J, INPP5A, INPP5K
- type I inositol polyphosphate 5-phosphatase IP5P1/2 (IP5P1_2, K24221): Arabidopsis IP5PI, IP5PII

History:
- EC 3.1.3.56 created 1989, modified 2002

References:
- Downes CP et al. The inositol trisphosphate phosphomonoesterase of the human erythrocyte membrane. Biochem J 203:169-77 (1982) PMID:6285891
- Erneux C et al. Soluble and particulate Ins(1,4,5)P3/Ins(1,3,4,5)P4 5-phosphatase in bovine brain. Eur J Biochem 181:317-22 (1989) PMID:2540972
- Woscholski R and Parker PJ. Inositol phosphatases: constructive destruction of phosphoinositides and inositol phosphates. In: Cockcroft S (ed). Biology of Phosphoinositides. Oxford: Biology of Phosphoinositides; 2000. p. 320-338.
- Verjans B et al. Cloning and expression in Escherichia coli of a dog thyroid cDNA encoding a novel inositol 1,4,5-trisphosphate 5-phosphatase. Biochem J 300 ( Pt 1):85-90 (1994) PMID:8198557
